Pathway figure: Tax-specific noncanonical NFKB pathway
Paper: NF-κB as a target for oncogenic viruses. Shao-Cong Sun, et al. Curr Top Microbiol Immunol. ;349:10.1007/82_2010_108. PMC3855473, F2
Possible Homo sapiens genes, matched automatically to the figure's text: CD40, TRAF2, TRAF3, RELB

Caption: Tax-specific noncanonical NF-κB pathway. Noncanonical NF-κB signaling pathway is stimulated in B cells by the BAFFR and CD40 signals. This pathway is negatively regulated by TRAF3, which recruits the E3 ubiquitin ligase c-IAP1 or c-IAP2 via TRAF2 and induces ubiquitin-dependent degradation of NIK. The receptor signals induce degradation of TRAF3 and TRAF2, leading to accumulation of NIK and NIK/IKKα-mediated p100 C-termimal phosphorylation. The phosphorylated p100 is then processed through the ubiquitin/proteasome pathway and produce the mature NF-κB2 p52 as a dimer with RelB. Under normal conditions, active processing of p100 does not occur in T cells. However, in HTLV1 infected T cells, Tax initiates an active noncanonical NF-κB pathway by bridging p100 and IKKα. In contrast to the cellular pathway, which is independent of NEMO, the viral pathway requires NEMO, which may function as an adaptor for Tax/IKKα association.
